# The TMEM214 Glucose Transporter Regulator (TMEM214) Family (TC 8.A.209)

Transporter Classification Database family. Class 8: Accessory Factors Involved in Transport; subclass 8.A: Auxiliary transport proteins. 2 transport systems.

8.A.209.1.1  TMEM214 of 689 aas and 1 TMS at about residue 500. It regulates the electrogenic Na+-coupled sugar symporter that actively transports D-glucose or D-galactose at the plasma membrane, with a Na+ to sugar coupling ratio of 2:1 (see, for example, TC# 2.a.1.7.26) Transport activity by SGLT is driven by a transmembrane Na+ electrochemical gradient (the smf) set by the Na+/K+ pump (Kamitori et al. 2022, Han et al. 2022). It plays a primary role in the transport of dietary monosaccharides from enterocytes to the blood and is responsible for the absorption of D-glucose and D-galactose across the apical brush-border membrane of enterocytes, whereas basolateral exit is provided by GLUT2. Additionally, SGLT functions as a D-glucose sensor in enteroendocrine cells, triggering the secretion of the incretins GCG and GIP that control food intake and energy homeostasis (Martín et al. 1996).
  Example: SGLT or SLC5A1 of Homo sapiens
  Protein: TMEM214 (Q6NUQ4) - Transmembrane protein 214 - Homo sapiens (Human) - 1 TMS - Endoplasmic reticulum membrane / Multi-pass membrane protein

8.A.209.1.2  TMEM214 of 677 aas and possibly as many as 3 or 4 TMSs at residues ~280, 490 and one or two at the C-terminal end of the protein. The functions and description have been published (Li et al. 2023). See the 8.A.209 family description for a brief summary.
  Example: TMEM214 of Drosophila melanogaster
  Substrates: D-glucopyranose, D-galactopyranose
  Protein: Tmem214 (Q9VKM7) - AT01533p - Drosophila melanogaster (Fruit fly) - Endoplasmic reticulum membrane / Multi-pass membrane protein